Reaction: 6-O-sulfate cellulose + 2 H(+) + 2 sulfate = cellulose polysulfate + 2 H2O
Mass and charge balanced.
Compounds:
- 6-O-sulfate cellulose (MNXM166646; metacycM:6-O-sulfate-cellulose), C24H38O25S2*2, charge -2, SMILES [*][C@H]1[C@H](O)[C@@H](O)[C@H](O[C@H]2[C@H](O)[C@@H](O)[C@H](O[C@H]3[C@H](O)[C@@H](O)[C@H](O[C@H]4[C@H](O)[C@@H](O)[C@H]([*])O[C@@H]4CO)O[C@@H]3COS(=O)(=O)[O-])O[C@@H]2CO)O[C@@H]1COS(=O)(=O)[O-]
- H(+) (MNXM1; mnx:PROTON), H, charge 1, SMILES [H+]
- sulfate (MNXM58; chebi:16189), O4S, charge -2, SMILES O=S(=O)([O-])[O-]
- cellulose polysulfate (MNXM731477; metacycM:CPD-13005), C24H36O31S4*2, charge -4, SMILES [*][C@H]1[C@H](O)[C@@H](O)[C@H](O[C@H]2[C@H](O)[C@@H](O)[C@H](O[C@H]3[C@H](OS(=O)(=O)[O-])[C@@H](O)[C@H](O[C@H]4[C@H](O)[C@@H](OS(=O)(=O)[O-])[C@H]([*])O[C@@H]4CO)O[C@@H]3COS(=O)(=O)[O-])O[C@@H]2CO)O[C@@H]1COS(=O)(=O)[O-]
- H2O (WATER; mnx:WATER), H2O, charge 0, SMILES [H]O[H]

The same reaction in each source database:
- MetaCyc: cellulose polysulfate + 2 H2O => 6-O-sulfate cellulose + 2 sulfate + 2 H+

Names: cellulose-polysulfatase
EC numbers: 3.1.6.7 (cellulose-polysulfatase)
Source identifiers: MetaCyc 3.1.6.7-RXN
MetaNetX MNXR115312
